Reaction: Acetyl-CoA + D-Serine <-> Coenzyme A + N-Acetyl-D-serine (SABIO-RK)

Saccharomyces cerevisiae: D-amino-acid N-acetyltransferase (EC 2.3.1.36), HPA3 (P39979). Source: D-amino acid N-acetyltransferase of Saccharomyces cerevisiae: a close homologue of histone acetyltransferase Hpa2p acting exclusively on free D-amino acids (PMID 15375647).
  Acetyl-CoA + D-Serine => Coenzyme A + N-Acetyl-D-serine; rate law Ordered Bi Bi; recombinant; pH 8, 37 °C; Vmax 3.667e-07 mol/s, Km(D-Serine) 0.034 M, concentration(Acetyl-CoA) 0.0004 M